# galactomannan degradation locus of Clostridium cellulovorans (PUL0600)

Experimentally studied polysaccharide utilization locus (dbCAN-PUL).
Substrate: galactomannan
Direction: degradation
Organism: Clostridium cellulovorans
Genome: CP002160.1    , 3925850-3941689
Loci: Clocel_3194-Clocel_3205
Evidence: liquid chromatography and mass spectrometry, differential gene expression
PMID: 26020016
CAZyme families: GH130_1,GH130_2,GH2
Paper: Elucidation of the recognition mechanisms for hemicellulose and pectin in Clostridium cellulovorans using intracellular quantitative proteome analysis. 26020016, AMB Express. 2015 May 23;5:29. doi: 10.1186/s13568-015-0115-6. eCollection 2015.

Clostridium cellulovorans is an anaerobic, cellulolytic bacterium, capable of effectively degrading and metabolizing various types of substrates, including cellulose, hemicellulose (xylan and galactomannan), and pectin. Among Clostridia, this ability to degrade and metabolize a wide range of hemicellulose and pectin substrates is a unique feature; however, the mechanisms are currently unknown. To clarify the mechanisms of hemicelluloses and pectin recognition and metabolism, we carried out a quantitative proteome analysis of C. cellulovorans cultured with these substrates. C. cellulovorans was cultured in the medium of glucose (control), xylan, galactomannan (Locus bean gum, LBG), or pectin for 36 h. Xylan and galactomannan were used to search for the common recognition mechanisms of hemicellulose, and pectin was used to search for unique recognition systems in C. cellulovorans. Using an isobaric tag method and liquid chromatograph/mass spectrometer equipped with a long monolithic silica capillary column, we identified 734 intracellular proteins from all substrates. We performed KEGG analyses and cluster analyses of the resulting proteins. In the KEGG analyses, we found common degradation mechanisms for hemicellulose and pectin. In the cluster analysis corresponding to the genome analysis, we detected substrate-specific clusters that include genes involved in substrate recognition, substrate degradation, and metabolism. Combining the results of the KEGG analyses and cluster analyses, we propose the mechanisms involved in the recognition and metabolism of hemicellulose and pectin in C. cellulovorans.

Genes in order:

Clocel_3194, 1-945 (-): mannose-6-phosphate isomerase, class I
Clocel_3195, 1217-1642 (-): GCN5-related N-acetyltransferase
Clocel_3196, 1805-2827 (-): CAZyme, GH130_2
Clocel_3197, 2980-4203 (-): CAZyme, GH130_1
Clocel_3198, 4206-5417 (-): N-acylglucosamine 2-epimerase
Clocel_3199, 5667-6536 (-): transporter, TC 3.A.1.1.27
Clocel_3200, 6537-7487 (-): transporter, TC 3.A.1.1.28
Clocel_3201, 7577-8830 (-): signal transduction protein, SBP_bac_1
Clocel_3202, 9055-10644 (-): transcription factor, HTH_AraC,HTH_AraC,DBD-SUPERFAMILY + 0036286,DBD-SUPERFAMILY + 0035607
Clocel_3203, 10781-12580 (+): transporter, TC 8.A.59.2.1
Clocel_3204, 12611-13252 (-): lipolytic protein G-D-S-L family
Clocel_3205, 13381-15840 (-): CAZyme, GH2